Organism: Arabidopsis thaliana
Source: AGRIS AtRegNet

Targets (1):
- C4H (AT2G30490), cinnamate-4-hydroxylase: direct, Taylor-Teeples et al. 2014, PMID 25533953

Regulon: TLP6 regulon
Regulator gene: AT1G47270, tubby like protein 6
